Organism: Shewanella sp. (strain MR-4)

Member: Cysteine desulfurase IscS, gene iscS (Shewmr4_1739), UniProt Q0HJF4, EC 2.8.1.7
  (sulfur carrier)-H + L-cysteine = (sulfur carrier)-SH + L-alanine [RHEA:43892]
  Cofactors: pyridoxal 5'-phosphate
  Location: Cytoplasm
  Evidence for the pathway: by sequence model

Pathway: iron-sulfur cluster biosynthesis (cofactor biosynthesis) in Shewanella sp. (strain MR-4).
